MNXR121582: neolactotriaosylceramide beta-1,4-galactosyltransferase

Reaction: UDP (MNXM1102128) + a neolactoside nLc6Cer(d18:1(4E)) (MNXM43846) = UDP-alpha-D-galactose (MNXM1104754) + a neolactoside IV(3)-beta-GlcNAc-nLc4Cer(d18:1(4E)) (MNXM164477)
Not balanced or not checked.
EC numbers: 2.4.1.275 (neolactotriaosylceramide beta-1,4-galactosyltransferase)

The same reaction in each source database:
- MetaCyc RXN-18306: UDP-alpha-D-galactose + a neolactopentaosylceramide => a neolactohexaosylceramide + UDP + H+
- ModelSEED rxn44446: N-ACETYL-D-GLUCOSAMINYL-13-BETA-D-GALAC + UDP-D-galactopyranose = UDP + Neolactohexaosylceramides
